# SARS1 (seryl-tRNA synthetase 1)

Organism: Homo sapiens
Source: PhosphoSitePlus regulatory sites

Modified sites with a known effect (3):
- S101 phosphorylation: ALANLKVsQIKKVRL | domain Seryl_tRNA_N | function: molecular association, regulation | process: carcinogenesis, induced; cell growth, induced; transcription, induced | other binding: DNA (disrupted) | PMID 33351793
- S241 phosphorylation: MQEVAQLsQFDEELY | function: molecular association, regulation | process: carcinogenesis, induced; cell growth, induced; transcription, induced | other binding: DNA (disrupted) | PMID 33351793
- K323 acetylation: FRVHQFEkIEQFVYS | domain tRNA-synt_2b | function: intracellular localization | process: carcinogenesis, inhibited; cell growth, inhibited | note: nuclear translocation, enhances adipose deposition in mice, inhibits progression of breast cancer, and the growth of breast cancer xenografts in mice | PMID 34400610

Protein type: Aminoacyl-tRNA synthetase; EC 6.1.1.11; Ligase; RNA processing; Translation; Translation regulation
UniProt: P49591
